CFH: pathway-derived functional interactions
Reactome functional interaction network. Organism: Homo sapiens.

CFH acts on [activation, same complex, shared input] C3, CFB.
CFH is functionally linked, without direction, to [same complex, shared input] CFI.